WNT16 is Robustly Increased by Oncostatin M in Mouse Calvarial Osteoblasts and Acts as a Negative Feedback Regulator of Osteoclast Formation Induced by Oncostatin M
WNT16 is Robustly Increased by Oncostatin M in Mouse Calvarial Osteoblasts and Acts as a Negative Feedback Regulator of Osteoclast Formation Induced by Oncostatin M. Petra Henning, et al. J Inflamm Res. 2021;14:4723-4741. PMC8457865, F8

Proposed effects and signaling pathways by OSM in bone cells. OSM increases bone resorption by inducing the expression of osteoclastogenic RANKL by osteoblasts. We, here, show that OSM also induces the expression of WNT16 that act as a negative feedback regulator of osteoclast formation in calvarial periosteal cells. The induction of Wnt16 by OSM is dependent on gp130 and OSM receptor (OSMR), and downstream signaling by the SHC1/STAT3 pathway. The inhibition of osteoclastogenesis by WNT16, together with a stimulatory effect on bone formation by OSM, and WNT16,, will cause an OSM-dependent increase of bone mass.

Possible Homo sapiens genes, matched automatically to the figure's text: OSM, WNT16, STAT3, OSMR, SHC1
Possible Mus musculus genes, matched automatically to the figure's text: Osm, Wnt16, Stat3, Osmr, Shc1
